A drug

## Properties
Type: Peptide Bispecific antibody
Sequence: (Heavy chain) EVQLVESGGG LVQPGRSLRL SCAASGFTFD DYAMHWVRQA PGKGLEWVSG INWSSGGIGY ADSVKGRFTI SRDNAKNSLY LQMNSLRAED TALYYCARDI GGFGEFYWNF GLWGRGTLVT VSSASTKGPS VFPLAPSSKS TSGGTAALGC LVKDYFPEPV TVSWNSGALT SGVHTFPAVL QSSGLYSLSS VVTVPSSSLG TQTYICNVNH KPSNTKVDKR VEPKSCDKTH TCPPCPAPEL LGGPSVFLFP PKPKDTLMIS RTPEVTCVVV DVSHEDPEVK FNWYVDGVEV HNAKTKPREE QYNSTYRVVS VLTVLHQDWL NGKEYKCKVS NKALPAPIEK TISKAKGQPR EPQVYTLPPS REEMTKNQVS LTCLVKGFYP SDIAVEWESN GQPENNYKTT PPVLDSDGSF FLYSKLTVDK SRWQQGNVFS CSVMHEALHN HYTQKSLSLS PGK (Light chain) EIVLTQSPAT LSLSPGERAT LSCRASQSVR SYLAWYQQKP GQAPRLLIYD ASNRATGIPA RFSGSGSGTD FTLTISSLEP EDFAVYYCQQ RSNWPPATFG GGTKVEIKRT VAAPSVFIFP PSDEQLKSGT ASVVCLLNNF YPREAKVQWK VDNALQSGNS QESVTEQDSK DSTYSLSSTL TLSKADYEKH KVYACEVTHQ GLSSPVTKSF NRGEC (Disulfide bridge: H22-H96, H150-H206, H226-L215, H232-H'232, H235-H'235, H267-H327, H373-H431, H'22-H'96, H'150-H'206, H'226-L'215, H'267-H'327, H'373-H'431, L23-L88, L135-L195, L'23-L'88, L'135-L'195)

## Efficacy
Anti-inflammatory, Anti-IL-17A/IL-17F antibody

## Targets
IL17A
IL17F

## Pathways of the targets
Cytokine-cytokine receptor interaction (hsa04060)
IL-17 signaling pathway (hsa04657)
Th17 cell differentiation (hsa04659)

## Class
Immunological agent
DG02019  Interleukin inhibitor

This drug is Afasevikumab (USAN/INN).
KEGG drug D10902

## Classification
Drug groups > Immunological agent > DG02019  Interleukin inhibitor
Target-based classification of drugs > Cytokines and receptors > Cytokines > Interleukins > IL17A
Target-based classification of drugs > Cytokines and receptors > Cytokines > Interleukins > IL17F

## Cross-references
CAS: 1589503-30-9
PubChem: 342581763
